Automatic matches of the figure's words to Homo sapiens gene names (unchecked): FUNDC1, LETM1, TOMM20, LRRK2, MAP1LC3B, OPTN, TIMM44, TOMM22, MTERF3, PARK7

Caption: Bioinformatics analysis identified TOMM20 as a key target for treating membranous nephropathy via the mitophagy pathway. Note: A: Intersection of targets related to membranous nephropathy and mitophagy. B: PPI analysis results of the intersecting targets
Paper: The role of TOMM20 in Mediating TERT translocation to mitochondria and its impact on mitophagy in membranous nephropathy. Limiao Yang, et al. BMC Nephrol. 2026;27(NA). PMC13170007, F2
Pathway figure: Bioinformatics analysis identified TOMM20 as a key target for treating membranous nephropathy via the mitophagy pathway
